MNXR132554: reaction in the MetaNetX namespace

Reaction: alpha-N-Acetyl-Leu-Lys-Arg + 4-nitroaniline = alpha-N-Acetyl-Leu-Lys-Arg-4-nitroanilide + H2O
Not balanced or not checked.
Compounds:
- alpha-N-Acetyl-Leu-Lys-Arg (MNXM166976; sabiorkM:29752)
- 4-nitroaniline (MNXM2087; chebi:17064), C6H6N2O2, charge 0, SMILES NC1=CC=C([N+](=O)[O-])C=C1
- alpha-N-Acetyl-Leu-Lys-Arg-4-nitroanilide (MNXM166977; sabiorkM:29753)
- H2O (WATER; mnx:WATER), H2O, charge 0, SMILES [H]O[H]
EC numbers: 3.4.21

The same reaction in each source database:
- SABIO-RK 14027: H2O + alpha-N-Acetyl-Leu-Lys-Arg-4-nitroanilide = 4-Nitroaniline + alpha-N-Acetyl-Leu-Lys-Arg
